Pathway figure: Due to dietary overload, injured hepatocytes (HCs) will induce the production of ROS and inflammatory cytokines, caused by hepatocyte organelle dysfunction
Paper: Investigating the Role of Non-Coding RNA in Non-Alcoholic Fatty Liver Disease. Samar A. Zailaie, et al. Noncoding RNA. 2024 Feb;10(1). PMC10891858, F3
Automatic matches of the figure's words to Homo sapiens gene names (unchecked): IL1B, IL6, TNF, FUT1, TBCE, HLCS, CYCS

Caption: Due to dietary overload, injured hepatocytes (HCs) will induce the production of ROS and inflammatory cytokines, caused by hepatocyte organelle dysfunction. This will induce the release of endogenous signals that will enhance Kupffer cells (KCs) polarization. The prolonged release of pro-inflammatory mediators (IL-1, IL-6, and TNF-α) will subsequently activate HSCs and LSECs. HSCs are responsible for fibrogenic pathway activation while LSECs provide a platform for adhesion of blood-derived immune cells. The LSECs will also enhance the polarization of KCs (Created with BioRender.com)
